Reaction: CMP (MNXM1103302) + Phosphatidylglycerophosphate (Ecoli) (MNXM740945) = sn-glycerol 3-phosphate (MNXM66) + CDP-diacylglycerol (MNXM732256)
Not balanced or not checked.

The same reaction in each source database:
- ModelSEED: Glycerol-3-phosphate + CDP-diacylglycerol = CMP + Phosphatidylglycerophosphate (Ecoli)

Names: Phosphatidylglycerol synthase (Ecoli); PGSA_EC; CDP-diacylglycerol--glycerol-3-phosphate 1-phosphatidyltransferase
EC numbers: 2.7.8.5 (CDP-diacylglycerol--glycerol-3-phosphate 1-phosphatidyltransferase)
Source identifiers: ModelSEED rxn30221
MetaNetX MNXR179170
